L-Ala-D/L-Glu epimerase (EC 5.1.1.20): catalytic mechanism

L-Ala-D/L-Glu epimerase, first characterised from the bacteria Escherichia coli and Bacillus subtilis, catalyses the epimerisation of L-Ala-D-Glu to L-Ala-L-Glu and is involved in the recycling of the murein peptide, of which L-Ala-D-Glu is a component. In vitro the enzyme from Escherichia coli has been shown to epimerise several L-Ala-L-X dipeptides with broader specificity than the enzyme from Bacillus subtilis.
Reference protein: L-Ala-D/L-Glu epimerase, ykfB (O34508) of Bacillus subtilis (strain 168)
Reaction: L-alanyl-L-glutamate(1-) (CHEBI:61396) => L-alanyl-D-glutamate(1-) (CHEBI:61395)

Mechanism proposal 1 (rating 3 of 3): As a member of the Enolase Superfamily, this enzyme is thought to proceed with the characteristic abstraction of the proton alpha to the carboxylate group of the substrate that is stabilised by coordination to the essential Mg(II) ion. It has been shown that the reaction is accompanied by incorporation of a solvent-derived hydrogen into the product. In this reversible reaction, one of the conserved lysine residues abstracts the alpha proton and the other lysine protonates the enolate anion intermediate.
Step 1. Lys268 abstracts the proton alpha to the carboxylate group, forming a planar intermediate which is stabilised by the magnesium ion. In the reverse reaction, Lys162 abstracts the proton from the substrate.
Step 2. The planar intermediate collapses. Lys162 donates a proton to the intermediate to form the (R)-stereoisomer. In the reverse reaction, Lys268 performs this function.
Step 3. The incorporation of duterium from D2O suggests that water is the source of the proton required to return the enzyme to its original starting protonation state. However, this step is optional as the enzyme catalyses the epimerisation reaction in both directions.
Chemical components: overall product formed, proton transfer, assisted keto-enol tautomerisation, overall reactant used, native state of enzyme regenerated
References: Evolution of enzymatic activities in the enolase superfamily: structure of a substrate-liganded complex of the L-Ala-D/L-Glu epimerase from Bacillus subtilis. (PMID:15301535); doi:10.1021/bi011640x; Evolution of enzymatic activities in the enolase superfamily: crystal structures of the L-Ala-D/L-Glu epimerases from Escherichia coli and Bacillus subtilis. (PMID:11747448)

Catalytic residues:
- Lys162 (Lys162 in PDB 1tkk chain A, CATH 3.20.20.120): proton acceptor, proton donor
- Asp191 (Asp191 in PDB 1tkk chain A, CATH 3.20.20.120): metal ligand
- Glu219 (Glu219 in PDB 1tkk chain A, CATH 3.20.20.120): metal ligand
- Asp244 (Asp244 in PDB 1tkk chain A, CATH 3.20.20.120): metal ligand
- Lys268 (Lys268 in PDB 1tkk chain A, CATH 3.20.20.120): proton acceptor, proton donor
